Caption: Biogenesis and cell-to-cell communication of extracellular vesicles (EV), especially exosomes. Exosomes are formed by the inward budding of the multivesicular body (MVB) membrane, which is formed by invagination of the endosomal membrane. Early endosomes go through transition to late endosomes and are further burdened to form late MVBs containing intraluminal vesicles (ILVs) (). Cargo sorting into exosomes involves the endosomal sorting complex required for transport (ESCRT)-dependent mechanism, which are managed by ESCRT proteins (ESCRT-0, I, II, and III) and their accessories (ALIX, TSG101, and VPS32) (; ), and ESCRT-independent mechanism, which are mediated by neutral sphingomyelinase 2 (nSMaseII), tetraspanins, and the chaperone heat shock proteins (HSP70 and HSC70), can develop ILVs (). ILVs have two fates, either fusing with the lysosome resulting in the degradation of the ILVs and their contents for recycling as an endolysosomal pathway (), or fusing with the plasma membrane where they are released into the extracellular space as exosomes through a secretory pathway (). Microvesicles are formed directly by outward budding of the plasma membrane, a course which is managed by the ESCRT components and ADP ribosylation factor 6 (ARF6), some small GTPases, lipids, and Ca2+-dependent enzymatic machineries (). Apoptotic bodies are the largest of the EVs. They “bleb” off the cell membrane and contain material from cells undergoing apoptosis, which are typically engulfed by macrophages (). After release into the extracellular space, exosomes can be internalized by recipient cells mediated by the interaction of various exosomal surface proteins and cellular receptors via several mechanisms including phagocytosis, plasma membrane fusion, macropinocytosis and endocytosis (). The contents of exosomes can effectively influence cellular processes through taking part in genetic/protein transfer, transcriptional regulation or post-transcriptional regulation. Alternatively, exosomes can be further fused with the lysosomes for degradation (; ).
Paper: Brain Derived Exosomes Are a Double-Edged Sword in Alzheimer’s Disease. Zhiqi Song, et al. Front Mol Neurosci. 2020;13:79. PMC7274346, F1
Pathway figure: Biogenesis and cell-to-cell communication of extracellular vesicles (EV), especially exosomes
